Drug: Semi-alkaline proteinase
KEGG drug D08751
Also called: Jeoase (TN)

Efficacy:
- Anti-inflammatory (enzyme)

Classification:
- Risk category of Japanese OTC drugs > Third-class OTC drugs > Inorganic and organic chemicals > Semi-alkaline proteinase
- Rx-to-OTC switch list in Japan [br08314.html]

Cross-references:
- PubChem: 96025434
